VBA4 (SGD:S000002526)
GO-CAM causal activity model. Organism: Saccharomyces cerevisiae S288C.

Annotated activities:
- VBA4 has no recorded molecular function [GO_REF:0000015]
- VBA4 has no recorded biological process [GO_REF:0000015]
Other statements:
- VBA4 (located in fungal-type vacuole membrane) [PMID 14562095]